CTBP1 (Homo sapiens): relations recorded in HumanCyc
Pathway Commons derived these pairs by rule from the database's reactions. Any PMIDs belong to those reactions, and may not test the pair.

CTBP1 catalyses a step that follows the step catalysed by ADI1 [PMID 1715781].
CTBP1 controls consumption of 4-methylthio-2-oxobutanoate [PMID 1715781].
CTBP1 controls production of (2R)-2-hydroxy-4-(methylsulfanyl)butanoate [PMID 1715781].